fructose degradation

Organism: Saccharomyces cerevisiae S288C
Source: YeastPathways SGD 22.5

Identifier: PWY3O-0
Pathway class: Sugars Degradation
Linked pathways: β-D-fructofuranose 6-phosphate -> glycolysis I (from glucose 6-phosphate)
Evidence: experimental
References: PMID 16408321, 9299703, 7732723

Summary:
Fructose is a six-carbon ketose that can be used as a fermentable carbon source in S. cerevisiae. Utilization of fructose begins with its uptake via hexose transporter (Hxt) family proteins. Of the 20 different Hxt-related proteins in S. cerevisiae, Hxt1p-4p, 6p, and 7p are the most important for glucose, fructose, and mannose uptake. Once inside the cell, fructose is phosphorylated to fructose-6-phosphate (F6P) by the hexokinases Hxk1p and Hxk2p. Although both kinases can catalyze this reaction, only HXK2 is expressed when fructose is the carbon source. HXK1 expression occurs in the presence of non-fermentable carbon sources or galactose. F6P, in addition to being an intermediate in glycolysis, may also be utilized in yeast to synthesize UDP-N-acetyl-D-glucosamine, a building block for major structural components of the fungal cell wall.

References: [PMID 16408321][PMID 9299703][PMID 7732723]

Steps:
1. reaction without a stored equation (RXN3O-9790)
2. keto-D-fructose 6-phosphate <=> β-D-fructofuranose 6-phosphate (RXN-14812; spontaneous)

Genes (2): HXK2, HXK1
